C14: Caspase
Class: enzyme

Members:
1. Caspase 1: CASP1 (caspase 1)
2. Caspase 2: CASP2 (caspase 2)
3. Caspase 3: CASP3 (caspase 3)
4. Caspase 4: CASP4 (caspase 4)
5. Caspase 5: CASP5 (caspase 5)
6. Caspase 6: CASP6 (caspase 6)
7. Caspase 7: CASP7 (caspase 7)
8. Caspase 8: CASP8 (caspase 8)
9. Caspase 9: CASP9 (caspase 9)
10. Caspase 10: CASP10 (caspase 10)
11. Caspase 14: CASP14 (caspase 14)
12. MALT1 paracaspase: MALT1 (MALT1 paracaspase)